Reaction: Pyruvate + Succinate semialdehyde <-> 4-Hydroxy-2-ketopimelate (SABIO-RK)
Pathways: Tyrosine metabolism
KEGG Reaction: R01645